Curated chemical-gene interactions, Comparative Toxicogenomics Database (part 7 of 15)
Organism: Homo sapiens

- the compound inhibits the reaction [G3BP1 protein binds to PUM2 mRNA] (PMID 32406909)
- the compound inhibits the reaction [G3BP1 protein binds to PXK mRNA] (PMID 32406909)
- the compound inhibits the reaction [G3BP1 protein binds to QKI mRNA] (PMID 32406909)
- the compound inhibits the reaction [G3BP1 protein binds to R3HDM1 mRNA] (PMID 32406909)
- the compound inhibits the reaction [G3BP1 protein binds to RAB27B mRNA] (PMID 32406909)
- the compound inhibits the reaction [G3BP1 protein binds to RAB30 mRNA] (PMID 32406909)
- the compound inhibits the reaction [G3BP1 protein binds to RAB3GAP1 mRNA] (PMID 32406909)
- the compound inhibits the reaction [G3BP1 protein binds to RAB6A protein] (PMID 32406909)
- the compound inhibits the reaction [G3BP1 protein binds to RABGAP1 mRNA] (PMID 32406909)
- the compound inhibits the reaction [G3BP1 protein binds to RACGAP1 mRNA] (PMID 32406909)
- the compound inhibits the reaction [G3BP1 protein binds to RAD21 mRNA] (PMID 32406909)
- the compound inhibits the reaction [G3BP1 protein binds to RAD52 mRNA] (PMID 32406909)
- the compound inhibits the reaction [G3BP1 protein binds to RALGAPA1 mRNA] (PMID 32406909)
- the compound inhibits the reaction [G3BP1 protein binds to RALGAPB mRNA] (PMID 32406909)
- the compound inhibits the reaction [G3BP1 protein binds to RAPGEF1 mRNA] (PMID 32406909)
- the compound inhibits the reaction [G3BP1 protein binds to RAPGEF2 mRNA] (PMID 32406909)
- the compound inhibits the reaction [G3BP1 protein binds to RAPH1 mRNA] (PMID 32406909)
- the compound inhibits the reaction [G3BP1 protein binds to RASA1 mRNA] (PMID 32406909)
- the compound inhibits the reaction [G3BP1 protein binds to RASSF2 mRNA] (PMID 32406909)
- the compound inhibits the reaction [G3BP1 protein binds to RASSF8 mRNA] (PMID 32406909)
- the compound inhibits the reaction [G3BP1 protein binds to RBFOX2 mRNA] (PMID 32406909)
- the compound inhibits the reaction [G3BP1 protein binds to RBL2 mRNA] (PMID 32406909)
- the compound inhibits the reaction [G3BP1 protein binds to RBM24 mRNA] (PMID 32406909)
- the compound inhibits the reaction [G3BP1 protein binds to RBM27 mRNA] (PMID 32406909)
- the compound inhibits the reaction [G3BP1 protein binds to RBM33 mRNA] (PMID 32406909)
- the compound inhibits the reaction [G3BP1 protein binds to RBM39 mRNA] (PMID 32406909)
- the compound inhibits the reaction [G3BP1 protein binds to RBM43 mRNA] (PMID 32406909)
- the compound inhibits the reaction [G3BP1 protein binds to RC3H1 mRNA] (PMID 32406909)
- the compound inhibits the reaction [G3BP1 protein binds to RCAN1 mRNA] (PMID 32406909)
- the compound inhibits the reaction [G3BP1 protein binds to RCOR1 mRNA] (PMID 32406909)
- the compound inhibits the reaction [G3BP1 protein binds to RECQL mRNA] (PMID 32406909)
- the compound inhibits the reaction [G3BP1 protein binds to RELCH mRNA] (PMID 32406909)
- the compound inhibits the reaction [G3BP1 protein binds to RELN mRNA] (PMID 32406909)
- the compound inhibits the reaction [G3BP1 protein binds to RERE mRNA] (PMID 32406909)
- the compound inhibits the reaction [G3BP1 protein binds to RESF1 mRNA] (PMID 32406909)
- the compound inhibits the reaction [G3BP1 protein binds to REV3L mRNA] (PMID 32406909)
- the compound inhibits the reaction [G3BP1 protein binds to RFWD3 mRNA] (PMID 32406909)
- the compound inhibits the reaction [G3BP1 protein binds to RFX7 mRNA] (PMID 32406909)
- the compound inhibits the reaction [G3BP1 protein binds to RGL1 mRNA] (PMID 32406909)
- the compound inhibits the reaction [G3BP1 protein binds to RHBDD1 mRNA] (PMID 32406909)
- the compound inhibits the reaction [G3BP1 protein binds to RHBDL1 mRNA] (PMID 32406909)
- the compound inhibits the reaction [G3BP1 protein binds to RICTOR mRNA] (PMID 32406909)
- the compound inhibits the reaction [G3BP1 protein binds to RIF1 mRNA] (PMID 32406909)
- the compound inhibits the reaction [G3BP1 protein binds to RLF mRNA] (PMID 32406909)
- the compound inhibits the reaction [G3BP1 protein binds to RNF111 mRNA] (PMID 32406909)
- the compound inhibits the reaction [G3BP1 protein binds to RNF144A mRNA] (PMID 32406909)
- the compound inhibits the reaction [G3BP1 protein binds to RNF144B mRNA] (PMID 32406909)
- the compound inhibits the reaction [G3BP1 protein binds to RNF19A mRNA] (PMID 32406909)
- the compound inhibits the reaction [G3BP1 protein binds to RNF19B mRNA] (PMID 32406909)
- the compound inhibits the reaction [G3BP1 protein binds to RNF213 mRNA] (PMID 32406909)
- the compound inhibits the reaction [G3BP1 protein binds to RNGTT mRNA] (PMID 32406909)
- the compound inhibits the reaction [G3BP1 protein binds to ROBO4 mRNA] (PMID 32406909)
- the compound inhibits the reaction [G3BP1 protein binds to ROCK2 mRNA] (PMID 32406909)
- the compound inhibits the reaction [G3BP1 protein binds to ROCK2 protein] (PMID 32406909)
- the compound inhibits the reaction [G3BP1 protein binds to RORB mRNA] (PMID 32406909)
- the compound inhibits the reaction [G3BP1 protein binds to RP2 mRNA] (PMID 32406909)
- the compound inhibits the reaction [G3BP1 protein binds to RPL9 protein] (PMID 32406909)
- the compound inhibits the reaction [G3BP1 protein binds to RPS3A protein] (PMID 32406909)
- the compound inhibits the reaction [G3BP1 protein binds to RPS6KA3 mRNA] (PMID 32406909)
- the compound inhibits the reaction [G3BP1 protein binds to RPS6KC1 mRNA] (PMID 32406909)
- the compound inhibits the reaction [G3BP1 protein binds to RREB1 mRNA] (PMID 32406909)
- the compound inhibits the reaction [G3BP1 protein binds to RRM1 protein] (PMID 32406909)
- the compound inhibits the reaction [G3BP1 protein binds to RRM2B mRNA] (PMID 32406909)
- the compound inhibits the reaction [G3BP1 protein binds to RRN3 mRNA] (PMID 32406909)
- the compound inhibits the reaction [G3BP1 protein binds to RTN3 protein] (PMID 32406909)
- the compound inhibits the reaction [G3BP1 protein binds to RTN4 protein] (PMID 32406909)
- the compound inhibits the reaction [G3BP1 protein binds to RUVBL2 protein] (PMID 32406909)
- the compound inhibits the reaction [G3BP1 protein binds to SACM1L mRNA] (PMID 32406909)
- the compound inhibits the reaction [G3BP1 protein binds to SAMD9 mRNA] (PMID 32406909)
- the compound inhibits the reaction [G3BP1 protein binds to SAMTOR mRNA] (PMID 32406909)
- the compound inhibits the reaction [G3BP1 protein binds to SAPCD2 mRNA] (PMID 32406909)
- the compound inhibits the reaction [G3BP1 protein binds to SART3 mRNA] (PMID 32406909)
- the compound inhibits the reaction [G3BP1 protein binds to SASH1 mRNA] (PMID 32406909)
- the compound inhibits the reaction [G3BP1 protein binds to SASS6 mRNA] (PMID 32406909)
- the compound inhibits the reaction [G3BP1 protein binds to SATB2 mRNA] (PMID 32406909)
- the compound inhibits the reaction [G3BP1 protein binds to SBNO2 mRNA] (PMID 32406909)
- the compound inhibits the reaction [G3BP1 protein binds to SCAI mRNA] (PMID 32406909)
- the compound inhibits the reaction [G3BP1 protein binds to SCN8A mRNA] (PMID 32406909)
- the compound inhibits the reaction [G3BP1 protein binds to SCRIB mRNA] (PMID 32406909)
- the compound inhibits the reaction [G3BP1 protein binds to SCRN1 mRNA] (PMID 32406909)
- the compound inhibits the reaction [G3BP1 protein binds to SDHAP1 mRNA] (PMID 32406909)
- the compound inhibits the reaction [G3BP1 protein binds to SEC13 protein] (PMID 32406909)
- the compound inhibits the reaction [G3BP1 protein binds to SEC23A mRNA] (PMID 32406909)
- the compound inhibits the reaction [G3BP1 protein binds to SEC24B mRNA] (PMID 32406909)
- the compound inhibits the reaction [G3BP1 protein binds to SEC24D mRNA] (PMID 32406909)
- the compound inhibits the reaction [G3BP1 protein binds to SECISBP2L mRNA] (PMID 32406909)
- the compound inhibits the reaction [G3BP1 protein binds to SEL1L3 mRNA] (PMID 32406909)
- the compound inhibits the reaction [G3BP1 protein binds to SEL1L mRNA] (PMID 32406909)
- the compound inhibits the reaction [G3BP1 protein binds to SEMA3C mRNA] (PMID 32406909)
- the compound inhibits the reaction [G3BP1 protein binds to SEMA3D mRNA] (PMID 32406909)
- the compound inhibits the reaction [G3BP1 protein binds to SEPTIN10 mRNA] (PMID 32406909)
- the compound inhibits the reaction [G3BP1 protein binds to SERTAD2 mRNA] (PMID 32406909)
- the compound inhibits the reaction [G3BP1 protein binds to SESN2 mRNA] (PMID 32406909)
- the compound inhibits the reaction [G3BP1 protein binds to SETD2 mRNA] (PMID 32406909)
- the compound inhibits the reaction [G3BP1 protein binds to SF3B1 mRNA] (PMID 32406909)
- the compound inhibits the reaction [G3BP1 protein binds to SF3B3 protein] (PMID 32406909)
- the compound inhibits the reaction [G3BP1 protein binds to SH3D19 mRNA] (PMID 32406909)
- the compound inhibits the reaction [G3BP1 protein binds to SH3D21 mRNA] (PMID 32406909)
- the compound inhibits the reaction [G3BP1 protein binds to SH3KBP1 mRNA] (PMID 32406909)
- the compound inhibits the reaction [G3BP1 protein binds to SHCBP1 mRNA] (PMID 32406909)
- the compound inhibits the reaction [G3BP1 protein binds to SHISAL1 mRNA] (PMID 32406909)
- the compound inhibits the reaction [G3BP1 protein binds to SHPK mRNA] (PMID 32406909)
- the compound inhibits the reaction [G3BP1 protein binds to SHROOM2 mRNA] (PMID 32406909)
- the compound inhibits the reaction [G3BP1 protein binds to SHTN1 mRNA] (PMID 32406909)
- the compound inhibits the reaction [G3BP1 protein binds to SINHCAF mRNA] (PMID 32406909)
- the compound inhibits the reaction [G3BP1 protein binds to SIPA1L1 mRNA] (PMID 32406909)
- the compound inhibits the reaction [G3BP1 protein binds to SIRPB1 mRNA] (PMID 32406909)
- the compound inhibits the reaction [G3BP1 protein binds to SIRT1 mRNA] (PMID 32406909)
- the compound inhibits the reaction [G3BP1 protein binds to SIX4 mRNA] (PMID 32406909)
- the compound inhibits the reaction [G3BP1 protein binds to SKIC3 mRNA] (PMID 32406909)
- the compound inhibits the reaction [G3BP1 protein binds to SLC12A6 mRNA] (PMID 32406909)
- the compound inhibits the reaction [G3BP1 protein binds to SLC16A3 protein] (PMID 32406909)
- the compound inhibits the reaction [G3BP1 protein binds to SLC23A2 mRNA] (PMID 32406909)
- the compound inhibits the reaction [G3BP1 protein binds to SLC25A11 protein] (PMID 32406909)
- the compound inhibits the reaction [G3BP1 protein binds to SLC25A16 mRNA] (PMID 32406909)
- the compound inhibits the reaction [G3BP1 protein binds to SLC25A3 protein] (PMID 32406909)
- the compound inhibits the reaction [G3BP1 protein binds to SLC25A5 protein] (PMID 32406909)
- the compound inhibits the reaction [G3BP1 protein binds to SLC2A11 mRNA] (PMID 32406909)
- the compound inhibits the reaction [G3BP1 protein binds to SLC2A14 mRNA] (PMID 32406909)
- the compound inhibits the reaction [G3BP1 protein binds to SLC30A9 mRNA] (PMID 32406909)
- the compound inhibits the reaction [G3BP1 protein binds to SLC35A3 mRNA] (PMID 32406909)
- the compound inhibits the reaction [G3BP1 protein binds to SLC38A2 mRNA] (PMID 32406909)
- the compound inhibits the reaction [G3BP1 protein binds to SLC39A10 mRNA] (PMID 32406909)
- the compound inhibits the reaction [G3BP1 protein binds to SLC39A14 mRNA] (PMID 32406909)
- the compound inhibits the reaction [G3BP1 protein binds to SLC4A7 mRNA] (PMID 32406909)
- the compound inhibits the reaction [G3BP1 protein binds to SLC7A11 mRNA] (PMID 32406909)
- the compound inhibits the reaction [G3BP1 protein binds to SLC7A1 mRNA] (PMID 32406909)
- the compound inhibits the reaction [G3BP1 protein binds to SLK mRNA] (PMID 32406909)
- the compound inhibits the reaction [G3BP1 protein binds to SMARCA5 mRNA] (PMID 32406909)
- the compound inhibits the reaction [G3BP1 protein binds to SMARCAD1 mRNA] (PMID 32406909)
- the compound inhibits the reaction [G3BP1 protein binds to SMC1A mRNA] (PMID 32406909)
- the compound inhibits the reaction [G3BP1 protein binds to SMC5 mRNA] (PMID 32406909)
- the compound inhibits the reaction [G3BP1 protein binds to SMCHD1 mRNA] (PMID 32406909)
- the compound inhibits the reaction [G3BP1 protein binds to SMG1 mRNA] (PMID 32406909)
- the compound inhibits the reaction [G3BP1 protein binds to SMG1P3 mRNA] (PMID 32406909)
- the compound inhibits the reaction [G3BP1 protein binds to SMG7 mRNA] (PMID 32406909)
- the compound inhibits the reaction [G3BP1 protein binds to SMURF2 mRNA] (PMID 32406909)
- the compound inhibits the reaction [G3BP1 protein binds to SNAPC4 mRNA] (PMID 32406909)
- the compound inhibits the reaction [G3BP1 protein binds to SNRK mRNA] (PMID 32406909)
- the compound inhibits the reaction [G3BP1 protein binds to SNRNP70 protein] (PMID 32406909)
- the compound inhibits the reaction [G3BP1 protein binds to SNRPA protein] (PMID 32406909)
- the compound inhibits the reaction [G3BP1 protein binds to SNRPB protein] (PMID 32406909)
- the compound inhibits the reaction [G3BP1 protein binds to SNRPD1 protein] (PMID 32406909)
- the compound inhibits the reaction [G3BP1 protein binds to SNRPD3 protein] (PMID 32406909)
- the compound inhibits the reaction [G3BP1 protein binds to SNX13 mRNA] (PMID 32406909)
- the compound inhibits the reaction [G3BP1 protein binds to SNX9 mRNA] (PMID 32406909)
- the compound inhibits the reaction [G3BP1 protein binds to SOCS5 mRNA] (PMID 32406909)
- the compound inhibits the reaction [G3BP1 protein binds to SORL1 mRNA] (PMID 32406909)
- the compound inhibits the reaction [G3BP1 protein binds to SOS1 mRNA] (PMID 32406909)
- the compound inhibits the reaction [G3BP1 protein binds to SOS2 mRNA] (PMID 32406909)
- the compound inhibits the reaction [G3BP1 protein binds to SOX5 mRNA] (PMID 32406909)
- the compound inhibits the reaction [G3BP1 protein binds to SP4 mRNA] (PMID 32406909)
- the compound inhibits the reaction [G3BP1 protein binds to SPAG5 mRNA] (PMID 32406909)
- the compound inhibits the reaction [G3BP1 protein binds to SPAG9 mRNA] (PMID 32406909)
- the compound inhibits the reaction [G3BP1 protein binds to SPAST mRNA] (PMID 32406909)
- the compound inhibits the reaction [G3BP1 protein binds to SPECC1L mRNA] (PMID 32406909)
- the compound inhibits the reaction [G3BP1 protein binds to SPECC1 mRNA] (PMID 32406909)
- the compound inhibits the reaction [G3BP1 protein binds to SPEN mRNA] (PMID 32406909)
- the compound inhibits the reaction [G3BP1 protein binds to SPIDR mRNA] (PMID 32406909)
- the compound inhibits the reaction [G3BP1 protein binds to SPIN1 mRNA] (PMID 32406909)
- the compound inhibits the reaction [G3BP1 protein binds to SPIRE1 mRNA] (PMID 32406909)
- the compound inhibits the reaction [G3BP1 protein binds to SPOPL mRNA] (PMID 32406909)
- the compound inhibits the reaction [G3BP1 protein binds to SPTBN1 mRNA] (PMID 32406909)
- the compound inhibits the reaction [G3BP1 protein binds to SPTLC1 mRNA] (PMID 32406909)
- the compound inhibits the reaction [G3BP1 protein binds to SPTLC2 mRNA] (PMID 32406909)
- the compound inhibits the reaction [G3BP1 protein binds to SRBD1 mRNA] (PMID 32406909)
- the compound inhibits the reaction [G3BP1 protein binds to SRCAP mRNA] (PMID 32406909)
- the compound inhibits the reaction [G3BP1 protein binds to SRCIN1 mRNA] (PMID 32406909)
- the compound inhibits the reaction [G3BP1 protein binds to SRFBP1 mRNA] (PMID 32406909)
- the compound inhibits the reaction [G3BP1 protein binds to SRGAP1 mRNA] (PMID 32406909)
- the compound inhibits the reaction [G3BP1 protein binds to SRGAP2B mRNA] (PMID 32406909)
- the compound inhibits the reaction [G3BP1 protein binds to SRGAP2 mRNA] (PMID 32406909)
- the compound inhibits the reaction [G3BP1 protein binds to SRGAP3 mRNA] (PMID 32406909)
- the compound inhibits the reaction [G3BP1 protein binds to SRPK1 protein] (PMID 32406909)
- the compound inhibits the reaction [G3BP1 protein binds to SRSF1 protein] (PMID 32406909)
- the compound inhibits the reaction [G3BP1 protein binds to SRSF7 protein] (PMID 32406909)
- the compound inhibits the reaction [G3BP1 protein binds to SSH1 mRNA] (PMID 32406909)
- the compound inhibits the reaction [G3BP1 protein binds to STAG2 mRNA] (PMID 32406909)
- the compound inhibits the reaction [G3BP1 protein binds to STAM-DT mRNA] (PMID 32406909)
- the compound inhibits the reaction [G3BP1 protein binds to STAM mRNA] (PMID 32406909)
- the compound inhibits the reaction [G3BP1 protein binds to STARD9 mRNA] (PMID 32406909)
- the compound inhibits the reaction [G3BP1 protein binds to STAU1 mRNA] (PMID 32406909)
- the compound inhibits the reaction [G3BP1 protein binds to STIL mRNA] (PMID 32406909)
- the compound inhibits the reaction [G3BP1 protein binds to STK10 mRNA] (PMID 32406909)
- the compound inhibits the reaction [G3BP1 protein binds to STK32B mRNA] (PMID 32406909)
- the compound inhibits the reaction [G3BP1 protein binds to STK38L mRNA] (PMID 32406909)
- the compound inhibits the reaction [G3BP1 protein binds to STK4-DT mRNA] (PMID 32406909)
- the compound inhibits the reaction [G3BP1 protein binds to STRN3 mRNA] (PMID 32406909)
- the compound inhibits the reaction [G3BP1 protein binds to STRN mRNA] (PMID 32406909)
- the compound inhibits the reaction [G3BP1 protein binds to STT3A protein] (PMID 32406909)
- the compound inhibits the reaction [G3BP1 protein binds to STXBP1 mRNA] (PMID 32406909)
- the compound inhibits the reaction [G3BP1 protein binds to STXBP3 mRNA] (PMID 32406909)
- the compound inhibits the reaction [G3BP1 protein binds to SUCLG2 mRNA] (PMID 32406909)
- the compound inhibits the reaction [G3BP1 protein binds to SUN1 mRNA] (PMID 32406909)
- the compound inhibits the reaction [G3BP1 protein binds to SUPT16H mRNA] (PMID 32406909)
- the compound inhibits the reaction [G3BP1 protein binds to SVIL mRNA] (PMID 32406909)
- the compound inhibits the reaction [G3BP1 protein binds to SYNE1 mRNA] (PMID 32406909)
- the compound inhibits the reaction [G3BP1 protein binds to SYNGR2 protein] (PMID 32406909)
- the compound inhibits the reaction [G3BP1 protein binds to SYNJ1 mRNA] (PMID 32406909)
- the compound inhibits the reaction [G3BP1 protein binds to SYNM mRNA] (PMID 32406909)
- the compound inhibits the reaction [G3BP1 protein binds to SYT1 mRNA] (PMID 32406909)
- the compound inhibits the reaction [G3BP1 protein binds to SYTL4 mRNA] (PMID 32406909)
- the compound inhibits the reaction [G3BP1 protein binds to SZT2 mRNA] (PMID 32406909)
- the compound inhibits the reaction [G3BP1 protein binds to TACC1 mRNA] (PMID 32406909)
- the compound inhibits the reaction [G3BP1 protein binds to TAF1B mRNA] (PMID 32406909)
- the compound inhibits the reaction [G3BP1 protein binds to TAF2 mRNA] (PMID 32406909)
- the compound inhibits the reaction [G3BP1 protein binds to TAF4B mRNA] (PMID 32406909)
- the compound inhibits the reaction [G3BP1 protein binds to TAF8 mRNA] (PMID 32406909)
- the compound inhibits the reaction [G3BP1 protein binds to TALDO1 protein] (PMID 32406909)
- the compound inhibits the reaction [G3BP1 protein binds to TANC2 mRNA] (PMID 32406909)
- the compound inhibits the reaction [G3BP1 protein binds to TAOK1 mRNA] (PMID 32406909)
- the compound inhibits the reaction [G3BP1 protein binds to TASOR2 mRNA] (PMID 32406909)
- the compound inhibits the reaction [G3BP1 protein binds to TBC1D23 mRNA] (PMID 32406909)
- the compound inhibits the reaction [G3BP1 protein binds to TBC1D5 mRNA] (PMID 32406909)
- the compound inhibits the reaction [G3BP1 protein binds to TBC1D8B mRNA] (PMID 32406909)
- the compound inhibits the reaction [G3BP1 protein binds to TBL1XR1 mRNA] (PMID 32406909)
- the compound inhibits the reaction [G3BP1 protein binds to TCF12 mRNA] (PMID 32406909)
- the compound inhibits the reaction [G3BP1 protein binds to TCF7L1 mRNA] (PMID 32406909)
- the compound inhibits the reaction [G3BP1 protein binds to TCHP mRNA] (PMID 32406909)
- the compound inhibits the reaction [G3BP1 protein binds to TCP11L2 mRNA] (PMID 32406909)
- the compound inhibits the reaction [G3BP1 protein binds to TEAD1 mRNA] (PMID 32406909)
- the compound inhibits the reaction [G3BP1 protein binds to TENM3 mRNA] (PMID 32406909)
- the compound inhibits the reaction [G3BP1 protein binds to TEP1 mRNA] (PMID 32406909)
- the compound inhibits the reaction [G3BP1 protein binds to TET2 mRNA] (PMID 32406909)
- the compound inhibits the reaction [G3BP1 protein binds to TEX2 mRNA] (PMID 32406909)
- the compound inhibits the reaction [G3BP1 protein binds to TFAP2C mRNA] (PMID 32406909)
- the compound inhibits the reaction [G3BP1 protein binds to TGFBRAP1 mRNA] (PMID 32406909)
- the compound inhibits the reaction [G3BP1 protein binds to TIAM1 mRNA] (PMID 32406909)
- the compound inhibits the reaction [G3BP1 protein binds to TIGD2 mRNA] (PMID 32406909)
- the compound inhibits the reaction [G3BP1 protein binds to TIMELESS mRNA] (PMID 32406909)
- the compound inhibits the reaction [G3BP1 protein binds to TJP1 mRNA] (PMID 32406909)
- the compound inhibits the reaction [G3BP1 protein binds to TKT protein] (PMID 32406909)
- the compound inhibits the reaction [G3BP1 protein binds to TLK1 mRNA] (PMID 32406909)
- the compound inhibits the reaction [G3BP1 protein binds to TMCC3 mRNA] (PMID 32406909)
- the compound inhibits the reaction [G3BP1 protein binds to TMEM237 mRNA] (PMID 32406909)
- the compound inhibits the reaction [G3BP1 protein binds to TMEM38B mRNA] (PMID 32406909)
- the compound inhibits the reaction [G3BP1 protein binds to TMEM65 mRNA] (PMID 32406909)
- the compound inhibits the reaction [G3BP1 protein binds to TMF1 mRNA] (PMID 32406909)
- the compound inhibits the reaction [G3BP1 protein binds to TMX3 mRNA] (PMID 32406909)
- the compound inhibits the reaction [G3BP1 protein binds to TNC mRNA] (PMID 32406909)
- the compound inhibits the reaction [G3BP1 protein binds to TNFAIP3 mRNA] (PMID 32406909)
- the compound inhibits the reaction [G3BP1 protein binds to TNKS2 mRNA] (PMID 32406909)
- the compound inhibits the reaction [G3BP1 protein binds to TNKS mRNA] (PMID 32406909)
- the compound inhibits the reaction [G3BP1 protein binds to TNPO1 mRNA] (PMID 32406909)
- the compound inhibits the reaction [G3BP1 protein binds to TNPO3 mRNA] (PMID 32406909)
- the compound inhibits the reaction [G3BP1 protein binds to TNRC18 mRNA] (PMID 32406909)
- the compound inhibits the reaction [G3BP1 protein binds to TNRC6A mRNA] (PMID 32406909)
- the compound inhibits the reaction [G3BP1 protein binds to TNS4 mRNA] (PMID 32406909)
- the compound inhibits the reaction [G3BP1 protein binds to TONSL mRNA] (PMID 32406909)
- the compound inhibits the reaction [G3BP1 protein binds to TOP2A mRNA] (PMID 32406909)
- the compound inhibits the reaction [G3BP1 protein binds to TOP2B mRNA] (PMID 32406909)
- the compound inhibits the reaction [G3BP1 protein binds to TOR1AIP1 mRNA] (PMID 32406909)
- the compound inhibits the reaction [G3BP1 protein binds to TP53BP2 mRNA] (PMID 32406909)
- the compound inhibits the reaction [G3BP1 protein binds to TPCN1 mRNA] (PMID 32406909)
- the compound inhibits the reaction [G3BP1 protein binds to TPK1 mRNA] (PMID 32406909)
- the compound inhibits the reaction [G3BP1 protein binds to TPM4 mRNA] (PMID 32406909)
- the compound inhibits the reaction [G3BP1 protein binds to TPP2 mRNA] (PMID 32406909)
- the compound inhibits the reaction [G3BP1 protein binds to TPX2 mRNA] (PMID 32406909)
- the compound inhibits the reaction [G3BP1 protein binds to TRANK1 mRNA] (PMID 32406909)
- the compound inhibits the reaction [G3BP1 protein binds to TRAPPC10 mRNA] (PMID 32406909)
- the compound inhibits the reaction [G3BP1 protein binds to TRAPPC8 mRNA] (PMID 32406909)
- the compound inhibits the reaction [G3BP1 protein binds to TRHDE mRNA] (PMID 32406909)
- the compound inhibits the reaction [G3BP1 protein binds to TRIM25 mRNA] (PMID 32406909)
- the compound inhibits the reaction [G3BP1 protein binds to TRIM28 protein] (PMID 32406909)
- the compound inhibits the reaction [G3BP1 protein binds to TRIM38 mRNA] (PMID 32406909)
- the compound inhibits the reaction [G3BP1 protein binds to TRIM5 mRNA] (PMID 32406909)
- the compound inhibits the reaction [G3BP1 protein binds to TRIM67 mRNA] (PMID 32406909)
- the compound inhibits the reaction [G3BP1 protein binds to TRIM69 mRNA] (PMID 32406909)
- the compound inhibits the reaction [G3BP1 protein binds to TRIM9 mRNA] (PMID 32406909)
- the compound inhibits the reaction [G3BP1 protein binds to TRIO mRNA] (PMID 32406909)
- the compound inhibits the reaction [G3BP1 protein binds to TRIP11 mRNA] (PMID 32406909)
- the compound inhibits the reaction [G3BP1 protein binds to TRIP12 mRNA] (PMID 32406909)
- the compound inhibits the reaction [G3BP1 protein binds to TRPS1 mRNA] (PMID 32406909)
- the compound inhibits the reaction [G3BP1 protein binds to TRRAP mRNA] (PMID 32406909)
- the compound inhibits the reaction [G3BP1 protein binds to TRUB1 mRNA] (PMID 32406909)
- the compound inhibits the reaction [G3BP1 protein binds to TTC23 mRNA] (PMID 32406909)
- the compound inhibits the reaction [G3BP1 protein binds to TTC28 mRNA] (PMID 32406909)
- the compound inhibits the reaction [G3BP1 protein binds to TTC33 mRNA] (PMID 32406909)
- the compound inhibits the reaction [G3BP1 protein binds to TTLL5 mRNA] (PMID 32406909)
- the compound inhibits the reaction [G3BP1 protein binds to TUBGCP3 mRNA] (PMID 32406909)
- the compound inhibits the reaction [G3BP1 protein binds to TXLNB mRNA] (PMID 32406909)
- the compound inhibits the reaction [G3BP1 protein binds to TXNRD1 mRNA] (PMID 32406909)
- the compound inhibits the reaction [G3BP1 protein binds to TYW1 mRNA] (PMID 32406909)
- the compound inhibits the reaction [G3BP1 protein binds to UACA mRNA] (PMID 32406909)
- the compound inhibits the reaction [G3BP1 protein binds to UBA2 mRNA] (PMID 32406909)
- the compound inhibits the reaction [G3BP1 protein binds to UBE2H mRNA] (PMID 32406909)
- the compound inhibits the reaction [G3BP1 protein binds to UBE3A mRNA] (PMID 32406909)
- the compound inhibits the reaction [G3BP1 protein binds to UBE3C mRNA] (PMID 32406909)
- the compound inhibits the reaction [G3BP1 protein binds to UBE4B mRNA] (PMID 32406909)
- the compound inhibits the reaction [G3BP1 protein binds to UBN2 mRNA] (PMID 32406909)
- the compound inhibits the reaction [G3BP1 protein binds to UBR2 mRNA] (PMID 32406909)
- the compound inhibits the reaction [G3BP1 protein binds to UBR4 mRNA] (PMID 32406909)
- the compound inhibits the reaction [G3BP1 protein binds to UBR5 mRNA] (PMID 32406909)
- the compound inhibits the reaction [G3BP1 protein binds to UFL1 mRNA] (PMID 32406909)
- the compound inhibits the reaction [G3BP1 protein binds to UGGT1 mRNA] (PMID 32406909)
- the compound inhibits the reaction [G3BP1 protein binds to UHMK1 mRNA] (PMID 32406909)
- the compound inhibits the reaction [G3BP1 protein binds to UHRF2 mRNA] (PMID 32406909)
- the compound inhibits the reaction [G3BP1 protein binds to ULBP1 mRNA] (PMID 32406909)
- the compound inhibits the reaction [G3BP1 protein binds to ULK1 mRNA] (PMID 32406909)
- the compound inhibits the reaction [G3BP1 protein binds to UNC119B mRNA] (PMID 32406909)
- the compound inhibits the reaction [G3BP1 protein binds to USP12 mRNA] (PMID 32406909)
- the compound inhibits the reaction [G3BP1 protein binds to USP25 mRNA] (PMID 32406909)
- the compound inhibits the reaction [G3BP1 protein binds to USP32P1 mRNA] (PMID 32406909)
- the compound inhibits the reaction [G3BP1 protein binds to USP35 mRNA] (PMID 32406909)
- the compound inhibits the reaction [G3BP1 protein binds to USP39 mRNA] (PMID 32406909)
- the compound inhibits the reaction [G3BP1 protein binds to USP42 mRNA] (PMID 32406909)
- the compound inhibits the reaction [G3BP1 protein binds to USP46 mRNA] (PMID 32406909)
- the compound inhibits the reaction [G3BP1 protein binds to USP47 mRNA] (PMID 32406909)
- the compound inhibits the reaction [G3BP1 protein binds to USP48 mRNA] (PMID 32406909)
- the compound inhibits the reaction [G3BP1 protein binds to USP4 mRNA] (PMID 32406909)
- the compound inhibits the reaction [G3BP1 protein binds to USP53 mRNA] (PMID 32406909)
- the compound inhibits the reaction [G3BP1 protein binds to USP7 mRNA] (PMID 32406909)
- the compound inhibits the reaction [G3BP1 protein binds to USP9X mRNA] (PMID 32406909)
- the compound inhibits the reaction [G3BP1 protein binds to UVRAG mRNA] (PMID 32406909)
- the compound inhibits the reaction [G3BP1 protein binds to VASH2 mRNA] (PMID 32406909)
- the compound inhibits the reaction [G3BP1 protein binds to VAV2 mRNA] (PMID 32406909)
- the compound inhibits the reaction [G3BP1 protein binds to VDAC2 protein] (PMID 32406909)
- the compound inhibits the reaction [G3BP1 protein binds to VPS13A mRNA] (PMID 32406909)
- the compound inhibits the reaction [G3BP1 protein binds to VPS13C mRNA] (PMID 32406909)
- the compound inhibits the reaction [G3BP1 protein binds to VPS13D mRNA] (PMID 32406909)
- the compound inhibits the reaction [G3BP1 protein binds to VPS41 mRNA] (PMID 32406909)
- the compound inhibits the reaction [G3BP1 protein binds to VPS53 mRNA] (PMID 32406909)
- the compound inhibits the reaction [G3BP1 protein binds to VPS54 mRNA] (PMID 32406909)
- the compound inhibits the reaction [G3BP1 protein binds to VPS8 mRNA] (PMID 32406909)
- the compound inhibits the reaction [G3BP1 protein binds to WAC mRNA] (PMID 32406909)
- the compound inhibits the reaction [G3BP1 protein binds to WAPL mRNA] (PMID 32406909)
- the compound inhibits the reaction [G3BP1 protein binds to WASHC4 mRNA] (PMID 32406909)
- the compound inhibits the reaction [G3BP1 protein binds to WASHC5 mRNA] (PMID 32406909)
- the compound inhibits the reaction [G3BP1 protein binds to WDFY1 mRNA] (PMID 32406909)
- the compound inhibits the reaction [G3BP1 protein binds to WDFY3 mRNA] (PMID 32406909)
- the compound inhibits the reaction [G3BP1 protein binds to WDHD1 mRNA] (PMID 32406909)
- the compound inhibits the reaction [G3BP1 protein binds to WDR11 mRNA] (PMID 32406909)
- the compound inhibits the reaction [G3BP1 protein binds to WDR44 mRNA] (PMID 32406909)
- the compound inhibits the reaction [G3BP1 protein binds to WDR62 mRNA] (PMID 32406909)

Compound: arsenite (MeSH C015001)
